Caption: The biosynthesis pathway (A) and strains (B) constructed in this study. Mtr, L-tryptophan-specific permease from E. coli MG1655; Luz15, tryptophan 5-hydroxylase from A. luzonensis DSM43766; 5-OHTDC, 5-hydroxytryptophan decarboxylase from S. albulus CICC11022; SNAT, 5-HT N-acetyltransferase from S. albulus CICC11022
Paper: Metabolic engineering of Streptomyces albulus for de novo serotonin production. Yuan Zhang, et al. Microb Cell Fact. 2026;25(NA). PMC13141384, F2
Pathway figure: Biosynthesis pathway (A) and strains (B) constructed in this study
